Relations of Homo sapiens LINC01429 in Comparative Toxicogenomics Database, through Pathway Commons

LINC01429 is affected by cadmium atom [PMID 35301059].